Reaction: Reduced acceptor + 5-Hydroperoxy-6-trans-8,11,14-cis-eicosatetraenoate <-> H2O + Acceptor + 5-Hydroxyeicosatetraenoate (SABIO-RK)